Pathway: pentose and glucuronate interconversion
Organism: Xanthomonas campestris pv. campestris (strain B100)

Class: Carbohydrate metabolism

Member: Uronate isomerase, gene uxaC (xcc-b100_4329), UniProt B0RZ13, EC 5.3.1.12
  D-glucuronate = D-fructuronate [RHEA:13049]
  aldehydo-D-galacturonate = keto-D-tagaturonate [RHEA:27702]
  Evidence for the pathway: by sequence model
